Relations of Homo sapiens MAPRE2 in Comparative Toxicogenomics Database, through Pathway Commons
Pathway Commons computed the links between genes from records about chemicals. Many just mean that two genes share a chemical or a treatment in the cited papers.

MAPRE2 has its expression controlled by FGF2 [PMID 37664457]; NOG [PMID 27188386].
MAPRE2 is affected by 17beta-hydroxy-17-methylestra-4,9,11-trien-3-one [PMID 17010675]; 2,2',4,4'-Tetrabromodiphenyl ether [PMID 31675489]; 2,3,7,8-tetrachlorodibenzodioxine [PMID 22903824]; 2,3-dimethoxynaphthalene-1,4-dione [PMID 19031421]; 2-methylcholine [PMID 21179406]; 3,3',5,5'-tetrabromobisphenol A [PMID 31675489]; CGP 52608 [PMID 28238834]; Copper [PMID 24690739]; FR900359 [PMID 37730182]; aflatoxin B1 [PMID 27153756]; benzo[a]pyrene [PMID 20064835, 27901495]; bilirubin IXalpha [PMID 20196124]; caffeine [PMID 35688186]; cidofovir anhydrous [PMID 25596134]; clodronic acid [PMID 25596134]; cyclosporin A [PMID 19770486, 20106945, 25562108, 25596134]; decabromodiphenyl ether [PMID 31675489]; dicrotophos [PMID 28302478]; disulfiram [PMID 24690739]; dorsomorphin [PMID 27188386]; entinostat [PMID 27188386]; ethanol [PMID 29432896]; ibuprofen [PMID 17070997]; ivermectin [PMID 32959892]; lead(0) [PMID 28903495].
MAPRE2 is affected by okadaic acid [PMID 23561263]; rofecoxib [PMID 17070997]; tetrachloroethene [PMID 19031421]; urethane [PMID 28818685]; valproic acid [PMID 23179753, 25979313, 28001369, 29154799].
MAPRE2 is in a complex with RORA.